Organism: Cellvibrio japonicus (strain Ueda107) (Pseudomonas fluorescens subsp. cellulosa)

Member: Lipoprotein signal peptidase, gene lspA (CJA_3216), UniProt B3PE13, EC 3.4.23.36
  Release of signal peptides from bacterial membrane prolipoproteins. Hydrolyzes -Xaa-Yaa-Zaa-|-(S,diacylglyceryl)Cys-, in which Xaa is hydrophobic (preferably Leu), and Yaa (Ala or Ser) and Zaa (Gly or Ala) have small, neutral side chains.
  Location: Cell inner membrane; Multi-pass membrane protein
  Evidence for the pathway: by sequence model

Pathway: lipoprotein biosynthesis (signal peptide cleavage) (protein modification) in Cellvibrio japonicus (strain Ueda107) (Pseudomonas fluorescens subsp. cellulosa).
